Organism: Homo sapiens
Category: Metabolic

Proteins:
Cytochrome P450 3A4 (CYP3A4, P08684)

Compounds and other labels in the diagram:
Liver

Description:
Metabolites of sildenafil are predicted with biotransformer.

References:
PMID 35536252, PMID 11181494, PMID 3460094, PMID 3267210

Pathway: Brexpiprazole Predicted Metabolism Pathway (SMP0174646, PW176324)